hsa-miR-126-5p
Homo sapiens, DIANA-TarBase

Experimentally supported targets (133):
ACTN4, ANKHD1-EIF4EBP3, AP1G1, BCL6B, BPTF, C10orf88, CALR, CAPN2, CCND1, CCNG1, CD109, CD55, CDC37L1, CMIP, CNOT4, CRK, CSDE1, CTPS1, DACH1, DCAF1, DCTN2, DENND4A, DNAJC8, EEF2, EFEMP1,
EIF2B4, EIF3A, EIF4G1, EMCN, ENTPD4, FAM120A, FAM3C, FAM78A, FBN1, FLI1, FLNB, FLRT2, FRRS1L, FZD4, GAB1, GALNT1, GLO1, GPR108, GRB2, GSK3B, H6PD, HIVEP1, HMGA2, HMGCS1, INPP5D,
IPO5, JAK1, KCNJ6, KIDINS220, KLHDC3, LAMP1, LRRFIP1, MAP1B, MAP4, MARCHF5, MATR3, MDH1, MIB1, MTUS1, NCKAP1, NCOA7, NEDD8, NUDT4, NUP133, ODC1, PALM2AKAP2, PCLO, PEX13, PFDN6, PHLDB2,
PLEKHB2, POLDIP3, PPIP5K2, PRPF8, PSMA1, PTPN1, PYURF, QKI, RAB31, RADX, RBM12, RBPJ, RDX, REST, RPL17, RPS27L, RPS6KA2, RRS1, S100A10, S100A11, S100A16, SARS1, SCRN1, SERPINE1, SETX,
SF1, SHE, SLC16A14, SLC20A1, SMIM14, SNN, SNRK, SNTB2, SNX9, SP1, SPTBN1, TBC1D14, THBS2, TM4SF18, TNKS, TNKS2, TNPO1, TSPAN18, TTYH3, UBE2K, UBE2W, UBE2Z, UBXN4, USP7, USP9X,
VAPA, VEGFA, WASHC4, YWHAZ, ZBED5, ZBED6, ZCCHC14, ZNF451
